PD 173074
Homo sapiens, Comparative Toxicogenomics Database, MeSH C115711

PD 173074 results in decreased expression of protein:
- FGFR1, MAPK1, MAPK3, RAF1, SRC (PMID 27794399)

PD 173074 results in decreased activity of protein:
- FGFR1 (PMID 22683780)
- FGFR3 (PMID 15029211)
- FGFR4 (PMID 15377668)

PD 173074 results in decreased phosphorylation of protein:
- MAPK1, MAPK3 (PMID 15029211)

PD 173074 results in decreased expression of protein modified form:
- RAF1, SRC (PMID 27794399)

Interactions in context:
- [Arsenic Trioxide results in increased susceptibility to PD 173074] which results in decreased expression of BIRC5 protein (PMID 27794399)
- [PKI 166 co-treated with PD 173074] results in decreased expression of CCND1 protein (PMID 15377668)
- PD 173074 inhibits the reaction [FGF1 protein results in increased phosphorylation of FGFR4 protein] (PMID 15709206)
- Arsenic Trioxide promotes the reaction [PD 173074 results in decreased expression of FGFR1 protein] (PMID 27794399)
- PD 173074 promotes the reaction [Arsenic Trioxide results in decreased expression of FGFR1 protein] (PMID 27794399)
- [PD 173074 results in decreased activity of FGFR1 protein] inhibits the reaction [[Crizotinib results in decreased phosphorylation of MET protein] which results in increased expression of HGF protein] (PMID 22683780)
- [Arsenic Trioxide co-treated with PD 173074] results in increased expression of PARP1 protein modified form (PMID 27794399)
- [Arsenic Trioxide results in increased susceptibility to PD 173074] which results in increased expression of PARP1 protein modified form (PMID 27794399)
- [PD 173074 results in increased susceptibility to Arsenic Trioxide] which results in increased expression of PARP1 protein modified form (PMID 27794399)
- [Arsenic Trioxide co-treated with PD 173074] results in decreased expression of RAF1 protein (PMID 27794399)
- [Arsenic Trioxide co-treated with PD 173074] results in decreased expression of RAF1 protein modified form (PMID 27794399)
- Arsenic Trioxide promotes the reaction [PD 173074 results in decreased expression of RAF1 protein modified form] (PMID 27794399)
- [Arsenic Trioxide results in increased susceptibility to PD 173074] which results in decreased expression of RAF1 protein (PMID 27794399)
- benzyloxycarbonylleucyl-leucyl-leucine aldehyde inhibits the reaction [[Arsenic Trioxide co-treated with PD 173074] results in decreased expression of RAF1 protein] (PMID 27794399)
- benzyloxycarbonylleucyl-leucyl-leucine aldehyde inhibits the reaction [[Arsenic Trioxide co-treated with PD 173074] results in decreased expression of RAF1 protein modified form] (PMID 27794399)
- [PD 173074 results in increased susceptibility to Arsenic Trioxide] which results in decreased expression of RAF1 protein (PMID 27794399)
- [PD 173074 results in increased susceptibility to Arsenic Trioxide] which results in decreased expression of RAF1 protein modified form (PMID 27794399)
- [PKI 166 co-treated with PD 173074] results in decreased activity of RPS6KB1 protein (PMID 15377668)
- [Arsenic Trioxide co-treated with PD 173074] results in decreased expression of SRC protein (PMID 27794399)
- [Arsenic Trioxide results in increased susceptibility to PD 173074] which results in decreased expression of SRC protein (PMID 27794399)
- benzyloxycarbonylleucyl-leucyl-leucine aldehyde inhibits the reaction [[Arsenic Trioxide co-treated with PD 173074] results in decreased expression of SRC protein] (PMID 27794399)
- PD 173074 promotes the reaction [Arsenic Trioxide results in decreased expression of SRC protein] (PMID 27794399)
- PD 173074 promotes the reaction [Arsenic Trioxide results in decreased expression of SRC protein modified form] (PMID 27794399)
- [PD 173074 results in increased susceptibility to Arsenic Trioxide] which results in decreased expression of SRC protein (PMID 27794399)
- PD 173074 inhibits the reaction [afimoxifene results in increased expression of TBX3 protein] (PMID 21098263)
- PD 173074 inhibits the reaction [Estrogens results in increased expression of TBX3 protein] (PMID 21098263)
- 4-(5-benzo(1,3)dioxol-5-yl-4-pyridin-2-yl-1H-imidazol-2-yl)benzamide promotes the reaction [PD 173074 inhibits the reaction [Sodium Chloride results in increased expression of VEGFA mRNA]] (PMID 26800359)
- PD 173074 inhibits the reaction [Sodium Chloride results in increased expression of VEGFA mRNA] (PMID 26800359)

Effects on cell and tissue processes:
- PD 173074 results in increased apoptotic process, in B-Lymphocytes, Cell Line, Tumor (PMID 21810092)
- PD 173074 results in decreased cell population proliferation, in B-Lymphocytes, Cell Line, Tumor (PMID 21810092)
- Arsenic Trioxide promotes the reaction [PD 173074 results in increased negative regulation of mitotic cell cycle], in Lung, Epithelial Cells, Cell Line, Tumor (PMID 27794399)
- PD 173074 promotes the reaction [Arsenic Trioxide results in increased negative regulation of mitotic cell cycle], in Lung, Epithelial Cells, Cell Line, Tumor (PMID 27794399)
- PD 173074 results in increased negative regulation of mitotic cell cycle, in Lung, Epithelial Cells, Cell Line, Tumor (PMID 27794399)
- PD 173074 promotes the reaction [Arsenic Trioxide results in increased positive regulation of apoptotic process], in Lung, Epithelial Cells, Cell Line, Tumor (PMID 27794399)
- PD 173074 results in increased positive regulation of apoptotic process, in Lung, Epithelial Cells, Cell Line, Tumor (PMID 27794399)
- Arsenic Trioxide promotes the reaction [PD 173074 results in increased positive regulation of cell population proliferation], in Lung, Epithelial Cells, Cell Line, Tumor (PMID 27794399)
- [Arsenic Trioxide results in increased susceptibility to PD 173074] which results in decreased positive regulation of cell population proliferation, in Lung, Epithelial Cells, Cell Line, Tumor (PMID 27794399)
- PD 173074 promotes the reaction [Arsenic Trioxide results in decreased positive regulation of cell population proliferation], in Lung, Epithelial Cells, Cell Line, Tumor (PMID 27794399)
- PD 173074 results in decreased positive regulation of cell population proliferation, in Lung, Epithelial Cells, Cell Line, Tumor (PMID 27794399)
- [PD 173074 results in increased susceptibility to Arsenic Trioxide] which results in decreased positive regulation of cell population proliferation, in Lung, Epithelial Cells, Cell Line, Tumor (PMID 27794399)
- [Arsenic Trioxide co-treated with PD 173074] results in decreased positive regulation of ERK1 and ERK2 cascade, in Lung, Epithelial Cells, Cell Line, Tumor (PMID 27794399)
- Arsenic Trioxide promotes the reaction [PD 173074 results in increased positive regulation of ERK1 and ERK2 cascade], in Lung, Epithelial Cells, Cell Line, Tumor (PMID 27794399)
- benzyloxycarbonylleucyl-leucyl-leucine aldehyde inhibits the reaction [[Arsenic Trioxide co-treated with PD 173074] results in decreased positive regulation of ERK1 and ERK2 cascade], in Lung, Epithelial Cells, Cell Line, Tumor (PMID 27794399)
- PD 173074 results in increased positive regulation of ERK1 and ERK2 cascade, in Lung, Epithelial Cells, Cell Line, Tumor (PMID 27794399)
- [PD 173074 results in increased susceptibility to Arsenic Trioxide] which results in increased positive regulation of ERK1 and ERK2 cascade, in Lung, Epithelial Cells, Cell Line, Tumor (PMID 27794399)
- Arsenic Trioxide promotes the reaction [PD 173074 results in decreased positive regulation of mitochondrial membrane potential], in Lung, Epithelial Cells, Cell Line, Tumor (PMID 27794399)
- PD 173074 results in decreased positive regulation of mitochondrial membrane potential, in Lung, Epithelial Cells, Cell Line, Tumor (PMID 27794399)
- [PD 173074 results in increased susceptibility to Arsenic Trioxide] which results in decreased positive regulation of mitochondrial membrane potential, in Lung, Epithelial Cells, Cell Line, Tumor (PMID 27794399)
- benzyloxycarbonylleucyl-leucyl-leucine aldehyde inhibits the reaction [PD 173074 results in decreased positive regulation of protein kinase B signaling], in Lung, Epithelial Cells, Cell Line, Tumor (PMID 27794399)
- PD 173074 results in decreased positive regulation of protein kinase B signaling, in Lung, Epithelial Cells, Cell Line, Tumor (PMID 27794399)
- [PD 173074 results in increased susceptibility to Arsenic Trioxide] which results in decreased positive regulation of protein kinase B signaling, in Lung, Epithelial Cells, Cell Line, Tumor (PMID 27794399)
- [PD 173074 results in increased susceptibility to Arsenic Trioxide] which results in decreased positive regulation of protein kinase B signaling, in Lung, Epithelial Cells, Cell Line, Tumor, Heterografts (PMID 27794399)
